Organisms with evidence: Streptomyces lavendulae subsp. lavendulae, Escherichia coli str. K-12 substr. MG1655, Arabidopsis thaliana
Source: MetaCyc
The source copy stores no step order; order and directions below are inferred from shared metabolites.

Steps:
1. L-arginine + 2-oxoglutarate + oxygen => Nω-hydroxy-L-arginine + succinate + CO2 (EC 1.14.11.-)
   enzyme: L-arginine Nω-oxidase [Streptomyces lavendulae], encoded by dcsA (D2Z024); cofactors: heme b
2. Nω-hydroxy-L-arginine + H2O => L-ornithine + hydroxyurea (EC 3.5.3.25)
   enzyme: Nω-hydroxy-L-arginine amidinohydrolase [Streptomyces lavendulae], encoded by dcsB (D2Z025)
3. L-serine + acetyl-CoA => O-acetyl-L-serine + coenzyme A (EC 2.3.1.30)
   enzyme: serine acetyltransferase [Escherichia coli], encoded by cysE (b3607); inhibited by glycine (competitive), L-cysteine (competitive), L-alanine, L-serine; located in cytosol
   enzyme: serine acetyltransferase [Arabidopsis thaliana], encoded by SAT1 (At1g55920), SAT1-a (At3g13110)
   enzyme: serine O-acetyltransferase [Streptomyces lavendulae], encoded by dcsE (D2Z028)
   enzyme: serine acetyltransferase [Arabidopsis thaliana], encoded by SAT52 (At5g56760); inhibited by L-cysteine (allosteric)
4. O-acetyl-L-serine + hydroxyurea => O-ureido-L-serine + acetate + H+ (EC 2.6.99.3)
   enzyme: O-ureido-L-serine synthase [Streptomyces lavendulae], encoded by dcsD (D2Z027)
   follows step 2
5. O-ureido-L-serine <=> O-ureido-D-serine (EC 5.1.1.19)
   enzyme: O-ureido-serine racemase [Streptomyces lavendulae], encoded by dcsC (D2Z026)
6. H+ + O-ureido-D-serine + ATP + H2O => D-cycloserine + CO2 + ammonium + ADP + phosphate (EC 6.3.3.5)
   enzyme: O-ureido-D-serine cyclase [Streptomyces lavendulae], encoded by dcsG (D2Z030)

Genes (10): dcsA, dcsB, cysE, SAT1, dcsE, SAT1-a, SAT52, dcsD, dcsC, dcsG

Pathway name: D-cycloserine biosynthesis

Identifier: PWY-7274
Pathway class: Antibiotic Biosynthesis; Other Amino Acid Biosynthesis
Expected taxonomic range: Streptomycetaceae
